Nod-like receptor (NLR) signaling pathway
Gallus gallus pathway, WikiPathways WP799
This pathway was inferred from Homo sapiens pathway WP288(r28883)] with a 50% conversion rate.
Classified as: signaling pathway; signaling pathway pertinent to immunity

Mammalian cells have evolved a set of specialized pattern recognition-molecules (PRMs) to detect conserved molecular motifs present on pathogens known as pathogen-associated-molecular-patterns (PAMPs). NLR proteins (alternatively named NBD-LRR or CATERPILLER) represent one subclass of PRMs that have recently attracted much attention. Their cytoplasmic location differs from the classical PRMs which are mostly membrane spanning receptors (such as the Toll-like-receptors (TLRs) or lectins) and accordingly NLRs were proposed to be activated mainly by intracellular bacterial pathogens.

Steps of the pathway (the order is not curated; it follows the arrows of the diagram):
1. MDP -> Nod2 (dashed line)
2. TriDAP -> Nod1 (dashed line)
3. CARD is linked to CARD
4. Nod1 (CARD) -> KD (CARD)
5. KD (CARD) -> TAB1; TAB2 (MAP3K7)
6. TAB1; TAB2 (MAP3K7) -> MAPK
7. TAB1; TAB2 (MAP3K7) -> EPHB2
8. TAB1; TAB2 (MAP3K7) -> MAPK8
9. TAB1; TAB2 (MAP3K7) -> K63-linked Ub (RCJMB04_19h23 (CHUK), NEMO, IKBKB)
10. K63-linked Ub (RCJMB04_19h23 (CHUK), NEMO, IKBKB) -> IκBα (RelA:CD40 complex)
11. IκBα (RelA:CD40 complex) -> degradation (dashed line)
12. IκBα (RelA:CD40 complex) -> transcription (dashed line)
13. DAMPS -> NALP3 inflammasome (dashed line)
14. NALP3 inflammasome -> IL-1β and IL-18 (dashed line)
15. ERBB2IP (ERBIN) -| Nod2 (CARD)
16. Nod2 (CARD) -> KD (CARD)

Gene products (8): ERBIN, CHUK, RELA, MAPK8, EPHB2, MAP3K7, IKBKB, CD40

Small molecules: DAMPS, TriDAP, MDP

Diagram labels: Caspase-1; NALP3; RIP2; ASC; Inflammasome pathway
References:
- Shaw MH et al. (2008) NOD-like receptors (NLRs): bona fide intracellular microbial sensors. Curr Opin Immunol. PMID 18585455
- Carneiro LA et al. (2008) Nod-like proteins in inflammation and disease. J Pathol. PMID 18161746
- Mariathasan S et al. (2007) Inflammasome adaptors and sensors: intracellular regulators of infection and inflammation. Nat Rev Immunol. PMID 17186029
- Fritz JH et al. (2006) Nod-like proteins in immunity, inflammation and disease. Nat Immunol. PMID 17110941
- Kufer TA (2008) Signal transduction pathways used by NLR-type innate immune receptors. Mol Biosyst. PMID 18414735
- Meylan E et al. (2006) Intracellular pattern recognition receptors in the host response. Nature. PMID 16823444